A33853 biosynthetic gene cluster from Streptomyces sp. NRRL 12068 (MIBiG BGC0001292)

Organism: Streptomyces sp. NRRL 12068 (NCBI taxon 1715678)
Biosynthetic class: other
Locus: KR476659.1
Annotation: completeness unknown, quality questionable.

Compounds
- A33853: C20H13N3O6, 391.0804 Da; SMILES C1=CC(=C(C(=C1)O)NC(=O)C2=C(C=CC=N2)O)C3=NC4=C(C=CC=C4O3)C(=O)O; bioactivity: antiprotozoal, cytotoxic; database ids pubchem:133379

Genes, in cluster order
- orf1 (ALE27491.1): SARP family pathway specific regulator. predicted role: regulatory
- orf2 (ALE27492.1): cobaltochelatase
- bomA (ALE27493.1): FMN reductase. predicted role: biosynthetic, additional
- bomB (ALE27494.1): FAD-dependent dehydrogenase. predicted role: biosynthetic, additional; domains DAO
- bomC (ALE27495.1): transcriptional regulator. predicted role: regulatory
- bomD (ALE27496.1): flavin-dependent hydroxylase. predicted role: other
- bomE (ALE27497.1): L-lysin 2-aminotransferase. predicted role: biosynthetic, additional; domains DegT_DnrJ_EryC1, Aminotran_1_2, Aminotran_5
- bomF (ALE27498.1): 4-oxalocrotonate tautomerase
- bomG (ALE27499.1): ABC transporter. predicted role: transport
- bomH (ALE27500.1): ABC transporter. predicted role: transport
- bomI (ALE27501.1): transcriptional regulator. predicted role: regulatory
- bomJ (ALE27502.1): Phenylacetate-coenzyme A ligase. predicted role: biosynthetic, additional; domain order AMP-binding
- bomK (ALE27503.1): beta-ketoacyl-ACP synthase. predicted role: biosynthetic; domains ksIII
- bomL (ALE27504.1): 3-HPA:AMP ligase. predicted role: biosynthetic, additional; domain order AMP-binding
- bomM (ALE27505.1): PCP. predicted role: biosynthetic, additional; domain order PP-binding
- bomN (ALE27506.1): amidohydrolase
- bomO (ALE27507.1): 2,3-dihydro-3-hydroxyanthranilic acid dehydrogenase. predicted role: biosynthetic, additional; domain order PKS_KR
- bomP (ALE27508.1): isochorismatase. predicted role: biosynthetic, additional
- bomQ (ALE27509.1): anthranilate synthase. predicted role: biosynthetic, additional
- bomR (ALE27510.1): 3-deoxy-D-arabino-heptulosonate 7-phosphate synthase
- orf3 (ALE27511.1): LuxR family transcriptional regulator. predicted role: regulatory
- orf4 (ALE27512.1): putative thioesterase. domain order Thioesterase
- orf5 (ALE27513.1): putative polyketide synthase. predicted role: biosynthetic; domain order PKS_KS(Enediyne-KS) - PKS_AT

References: PMID 26496684